Organisms with evidence: Petunia x hybrida
Source: MetaCyc

Reactions in order:
1. UDP-α-D-galactose + kaempferol <=> H+ + UDP + kaempferol 3-O-β-D-galactoside (EC 2.4.1.234)
   enzyme: kaempferol 3-O-β-D-galactosyltransferase [Petunia x hybrida], encoded by F3GalTase (Q9SBQ8); inhibited by 2-(3-benzoylphenyl)-3,5,7-trihydroxychromen-4-one
2. UDP-α-D-glucose + kaempferol 3-O-β-D-galactoside => kaempferol 3-O-β-D-glucosylgalactoside + UDP + H+ (EC 2.4.1.-)
   enzyme: kaempferol 3-O-β-D-galactoside-2"-O-glucosyltransferase, gene not recorded (protein flavonol 3-O-β-D-galactoside-2"-O-glucosyltransferase); inhibited by Zn2+, Cu2+

Genes (1): F3GalTase

The pathway described above is: kaempferol diglycoside biosynthesis (pollen-specific)

Identifier: PWY-7191
Pathway class: Flavonol Biosynthesis
Linked pathways: kaempferol -> flavonol biosynthesis
Expected taxonomic range: Magnoliopsida
Expected taxonomic range: Magnoliopsida
